MNXR108620: malonyl-CoA:3,4-dichloroaniline N-malonyltransferase

Reaction: malonyl-CoA (MNXM1106093) + 3,4-dichloroaniline (MNXM4317) = N-(3,4-dichlorophenyl)malonamate (MNXM4693) + CoA (MNXM727276)
Mass and charge balanced.
EC numbers: 2.3.1.114 (3,4-dichloroaniline N-malonyltransferase)

The same reaction in each source database:
- KEGG R04050 (malonyl-CoA:3,4-dichloroaniline N-malonyltransferase): Malonyl-CoA + 3,4-Dichloroaniline <=> CoA + N-(3,4-Dichlorophenyl)-malonamate
- MetaCyc 2.3.1.114-RXN: 3,4-dichloroaniline + malonyl-CoA => N-(3,4-dichlorophenyl)-malonamate + coenzyme A
- Rhea 21060: 3,4-dichloroaniline + malonyl-CoA = N-(3,4-dichlorophenyl)malonamate + CoA
- ModelSEED rxn02843 (Malonyl-CoA:3,4-dichloroaniline N-malonyltransferase; 3,4-dichloroaniline N-malonyltransferase; R04050; malonyl-CoA:3,4-dichloroaniline N-malonyltransferase): Malonyl-CoA + 3,4-Dichloroaniline = CoA + N-(3,4-Dichlorophenyl)-malonamate
